Subunit: COPA
Organism: Homo sapiens

Complexes listed under this subunit:
1. COPE x2, COPA x2 [PDB; PDB:6u3v, PDB:6tzt]